Organism: Pseudomonas aeruginosa PAO1
Location: Cytoplasmic
General function: DNA topological change
Specific function: DNA binding, DNA topoisomerase type I activity, DNA topoisomerase type II (ATP-hydrolyzing) activity

Protein: hypothetical protein (pslN, PA2244)